CASP7 (caspase 7, apoptosis-related cysteine peptidase)
Signalling relations curated in SPIKE. Organism: Homo sapiens.

- Member of: Caspases, effector (family)
- Upstream: pid_m_201618_FASLG/FAS/FADD/FAF1/Caspase 10 activates (+) CASP7. Generated from PID catalysis pid_i_200469_activator_1 and reaction (pid_i_200469) [Enari 1996, PMID 8614469]
- Upstream: CASP1 activates (+) CASP7 by proteolytic processing [Lamkanfi 2008, PMID 18667412]
- Upstream: E2F1 activates (+) CASP7 by transcription regulation. Generated from Curie catalysis cre915 and reaction () [Calzone 2008, PMID 18319725] [Yang 2008, PMID 18660752]
- Upstream: BIRC2 inhibits (-) CASP7 by physical interaction [Roy 1997, PMID 9384571]
- Upstream: BIRC3 inhibits (-) CASP7 by physical interaction [Roy 1997, PMID 9384571]
- Upstream: CASP3 activates (+) CASP7 by proteolytic processing [Guerrero 2008, PMID 17899380]
- Upstream: BIRC6 inhibits (-) CASP7 by physical interaction [Bartke 2004, PMID 15200957]
- Upstream: CASP8 activates (+) CASP7. Also Extracted automatically from Kegg XML filespath:hsa04210 [Kruyt 2008, PMID 18329793]
- Upstream: CASP9 activates (+) CASP7 by proteolytic processing. Extracted automatically from Kegg XML filespath:hsa04210 [Guerrero 2008, PMID 17899380] [Slee 1999, PMID 9922454]
- Upstream: BIRC5 inhibits (-) CASP7 by physical interaction [Shin 2001, PMID 11170436]
- Upstream: GZMB activates (+) CASP7 by proteolytic processing [Rousalova 2010, PMID 21042704]
- Upstream: XIAP inhibits (-) CASP7 by physical interaction [Deveraux 1997, PMID 9230442] [Suzuki 2001, PMID 11359776] [Takahashi 1998, PMID 9525868]
- Upstream: CASP12 activates (+) CASP7 [Cory S 2002, PMID 12209154]
- Downstream: CASP7 activates (+) MAP3K1. Generated from PID catalysis pid_i_200482_activator_1 and reaction (pid_i_200482)
- Downstream: CASP7 inhibits (-) VIM by proteolytic processing [Byun 2001, PMID 11423904]
- Downstream: CASP7 inhibits (-) TNFRSF1A by proteolytic processing [Ethell 2001, PMID 11755217]
- Downstream: CASP7 inhibits (-) ITGB4 by proteolytic processing [Werner 2007, PMID 17178732]
- Downstream: CASP7 inhibits (-) DFFA by proteolytic processing [Liu 1999, PMID 10318789]
- Downstream: CASP7 inhibits (-) PARP1 by proteolytic processing [Rodr?guez-Hern?ndez 2006, PMID 16374543]
- Downstream: CASP7 inhibits (-) AR by proteolytic processing [Wellington 1998, PMID 9535906]
- Downstream: CASP7 inhibits (-) LYN by proteolytic processing [Luciano 2003, PMID 12586738]
- Interacts with: PSEN1 (IP) [PMID 16189514]; DCTN1 (IP) [PMID 16189514]; CASP2 (IP) [PMID 16189514]; IKBKE (Y2H) [PMID 17145710, 17353931]; BIRC5 (IP) [PMID 16189514]; GORASP1 (IP) [PMID 16189514]; RNF7 (IP) [PMID 16189514]; BIRC2 (IP) [PMID 11084335, 16189514]; XIAP (IP) [PMID 9525868, 16189514]; TNFRSF1A (IP) [PMID 16189514]; AR (IP) [PMID 16713569]; NUCB2 [PMID 18154733]